# anxa3b, annexin A3b (Danio rerio)

Lipid-related gene in the LIPID MAPS Proteome Database (LMP011892). Gene ID 492336. UniProt Q5U369.

Synonyms: zgc:92888
Similarity: Belongs to the annexin family.
Similarity: Contains 4 annexin repeats.
Similarity: Contains annexin repeats.
GO function: calcium-dependent phospholipid binding (IEA); calcium ion binding (IEA); phospholipase inhibitor activity (IEA)
Domains: Annexin; Annexin repeat, conserved site; Annexin, type III; Annexin_repeat